PTPRC (Homo sapiens): relations recorded in NCI Pathway Interaction Database
These relations were computed from reaction records, so a cited paper may support only one of the underlying steps.

PTPRC controls phosphorylation of FYN [PMID 1464315].